RHEA:66964: GDP-Man:alpha-D-Gal-diphosphoundecaprenol alpha-1,3-mannosyltransferase

Enzyme classification: EC 2.4.1.379, GDP-Man:alpha-D-Gal-diphosphoundecaprenol alpha-1,3-mannosyltransferase
Equation: alpha-D-galactosyl-di-trans,octa-cis-undecaprenyl diphosphate + GDP-alpha-D-mannose = alpha-D-mannosyl-(1->3)-alpha-D-galactosyl-diphospho-di-trans,octa-cis-undecaprenol + GDP + H(+)
Left side:
- alpha-D-galactosyl-di-trans,octa-cis-undecaprenyl diphosphate [α-D-galactosyl ditrans,octacis-undecaprenyl diphosphate(2−)]: CHEBI:138733; formula C61H100O12P2, charge -2; SMILES CC(C)=CCC/C(C)=C/CC/C(C)=C/CC/C(C)=C\CC/C(C)=C\CC/C(C)=C\CC/C(C)=C\CC/C(C)=C\CC/C(C)=C\CC/C(C)=C\CC/C(C)=C\COP(=O)([O-])OP(=O)([O-])O[C@H]1O[C@H](CO)[C@H](O)[C@H](O)[C@H]1O
- GDP-alpha-D-mannose [GDP-α-D-mannose(2−)]: CHEBI:57527; formula C16H23N5O16P2, charge -2; SMILES Nc1nc2c(ncn2[C@@H]2O[C@H](COP(=O)([O-])OP(=O)([O-])O[C@H]3O[C@H](CO)[C@@H](O)[C@H](O)[C@@H]3O)[C@@H](O)[C@H]2O)c(=O)[nH]1
Right side:
- alpha-D-mannosyl-(1->3)-alpha-D-galactosyl-diphospho-di-trans,octa-cis-undecaprenol [α-D-mannopyranosyl-(1→3)-α-D-galactopyranosyl-diphospho-ditrans,octacis-undecaprenol(2−)]: CHEBI:167468; formula C67H110O17P2, charge -2; SMILES CC(C)=CCC/C(C)=C/CC/C(C)=C/CC/C(C)=C\CC/C(C)=C\CC/C(C)=C\CC/C(C)=C\CC/C(C)=C\CC/C(C)=C\CC/C(C)=C\CC/C(C)=C\COP(=O)([O-])OP(=O)([O-])O[C@H]1O[C@H](CO)[C@H](O)[C@H](O[C@H]2O[C@H](CO)[C@@H](O)[C@H](O)[C@@H]2O)[C@H]1O
- GDP [GDP(3−)]: CHEBI:58189; formula C10H12N5O11P2, charge -3; SMILES Nc1nc2c(ncn2[C@@H]2O[C@H](COP(=O)([O-])OP(=O)([O-])[O-])[C@@H](O)[C@H]2O)c(=O)[nH]1
- H(+) [hydron]: CHEBI:15378; formula H, charge 1; SMILES [H+]
Reaction SMILES (left to right): CC(C)=CCC/C(C)=C/CC/C(C)=C/CC/C(C)=C\CC/C(C)=C\CC/C(C)=C\CC/C(C)=C\CC/C(C)=C\CC/C(C)=C\CC/C(C)=C\CC/C(C)=C\COP(=O)([O-])OP(=O)([O-])O[C@H]1O[C@H](CO)[C@H](O)[C@H](O)[C@H]1O.NC1=NC2=C(N=CN2[C@@H]2O[C@H](COP(=O)([O-])OP(=O)([O-])O[C@H]3O[C@H](CO)[C@@H](O)[C@H](O)[C@@H]3O)[C@@H](O)[C@H]2O)C(=O)N1>>CC(C)=CCC/C(C)=C/CC/C(C)=C/CC/C(C)=C\CC/C(C)=C\CC/C(C)=C\CC/C(C)=C\CC/C(C)=C\CC/C(C)=C\CC/C(C)=C\CC/C(C)=C\COP(=O)([O-])OP(=O)([O-])O[C@H]1O[C@H](CO)[C@H](O)[C@H](O[C@H]2O[C@H](CO)[C@@H](O)[C@H](O)[C@@H]2O)[C@H]1O.NC1=NC2=C(N=CN2[C@@H]2O[C@H](COP(=O)([O-])OP(=O)([O-])[O-])[C@@H](O)[C@H]2O)C(=O)N1.[H+]
Status: approved, chemically balanced.
Cross-references: MetaCyc RXN-21846

Literature: PMID:7684736
